A lipid-related gene of Arabidopsis thaliana (LIPID MAPS Proteome Database).

Function: Involved in the control of the PYK10 complex size and possibly substrate specificity. May be exported from the endoplamic reticulum upon interaction with MVP1. {ECO:0000269 PubMed:18467340, ECO:0000269 PubMed:24330158}.
Similarity: Belongs to the 'GDSL' lipolytic enzyme family. {ECO:0000305}.
Subcellular Location: Endoplasmic reticulum {ECO:0000269 PubMed:24330158}. Note=Only transiently resident in a specific ER subcompartment and is either post-translationally modified prior to export or targeted for degradation.
Subunit: Part of the PYK10 complex. Interacts with MVP1. {ECO:0000269 PubMed:18467340, ECO:0000269 PubMed:23155454}.
Tissue Specificity: Expressed mainly in roots. {ECO:0000269 PubMed:18467340}.
BioCyc pathways: methyl indole-3-acetate interconversion
GO function: hydrolase activity, acting on ester bonds (IEA)
GO process: lipid metabolic process (IEA)
GO component: endoplasmic reticulum (IEA); membrane (IDA); plasmodesma (IDA); vacuolar membrane (IDA); vacuole (IDA)
Domains: Lipase, GDSL

Together, these records describe AT1G54010, GDSL esterase/lipase (Arabidopsis thaliana).